Trex1: innate immunity interactions
Curated in InnateDB. Organism: Mus musculus.

Trex1 physically associates with Trex1 (physical association). x-ray crystallography, PMID 17293595; x-ray crystallography, PMID 17355961